Type: protein
Organism: Homo sapiens

Targets:
- [this protein] up-regulates the quantity of CYP24A1 (indirect). PMID 28363951
- [this protein] up-regulates the quantity of CYP27B1 (indirect). PMID 28363951
- [this protein] down-regulates the quantity of DKK1 (indirect). PMID 28363951
- [this protein] down-regulates the quantity of SLC34A1 (indirect). PMID 28363951
- [this protein] down-regulates the quantity of SLC34A3 (indirect). PMID 28363951
- [this protein] down-regulates the quantity of SOST (indirect). PMID 28363951
- [this protein] up-regulates the activity of GNA11 by binding. PMID 35302493
- [this protein] up-regulates the activity of GNA12 by binding. PMID 35302493
- [this protein] up-regulates the activity of GNA13 by binding. PMID 37742189, PMID 35302493
- [this protein] up-regulates the activity of GNA14 by binding. PMID 35302493
- [this protein] up-regulates the activity of GNA15 by binding. PMID 37742189, PMID 35302493
- [this protein] up-regulates the activity of GNAI1 by binding. PMID 35302493
- [this protein] up-regulates the activity of GNAI2 by binding. PMID 35302493
- [this protein] up-regulates the activity of GNAO1 by binding. PMID 37742189, PMID 35302493
- [this protein] up-regulates the activity of GNAQ by binding. PMID 28363951, PMID 37742189, PMID 35302493
- [this protein] up-regulates the activity of GNAS by binding. PMID 37742189, PMID 35302493, PMID 28363951
- [this protein] up-regulates the activity of GNAZ by binding. PMID 35302493
- [this protein] up-regulates LRP6 by binding. PMID 23151663

Regulator: PTH1R
Identifier: Q03431
Protein name: Parathyroid hormone/parathyroid hormone-related peptide receptor